A mathematical model

Component model_parameters
  values: F = 96487 C per mole, T = 310 kelvin, R = 8314 J per kmole K, K_o = 5.4 mM, Ca_o = 1.8 mM, Na_o = 140 mM, Cl_o = 100 mM
Component cell_geometry
  values: l = 0.01 cm, a = 0.0011 cm
  vcell = 1000 * pi * a * a * l
  ageo = 2 * pi * a * a + 2 * pi * a * l
  Acap = ageo * 2
  AF = 1 * 1 * Acap / (F * 1)
  Vmyo = vcell * 0.678
  Vsr = vcell * 0.06
  Vnsr = vcell * 0.0552
  Vjsr = vcell * 0.0048
  Vss_sr = vcell * 0.02
  Vss_CaL = vcell * 0.002
Component membrane
  values: Vm = -87.4725 mV, stim_offset = 0 ms, stim_period = 1000 ms, stim_duration = 0.5 ms, stim_amplitude = -80 uA per uF
  past = floor(time / stim_period) * stim_period
  i_Stim = {stim_amplitude if time - past >= stim_offset and time - past <= stim_offset + stim_duration; otherwise 0}
  caiont = ICaL + ICab + IpCa - 2 * (INaCa + INaCa_ss_sr)
  naiont = INa + 3 * (INaCa + INaCa_ss_sr) + 3 * INaK + INaL + INab
  kiont = IKr + IKs + IK1 + IKp + (-2) * INaK + Ito1 + i_Stim
  clont = IClb + Ito2
  d(Vm)/dtime = -(naiont + kiont + caiont + clont)
Component IKs
  values: C1 = 0.476654, C2 = 0.255177, C3 = 0.0512285, C4 = 0.00457087, C5 = 0.000152939, C6 = 0.132828, C7 = 0.0533323, C8 = 0.00713787, C9 = 0.000318439, C10 = 0.0138806, C11 = 0.0037155, C12 = 0.000248637, C13 = 0.00064468, C14 = 8.62826e-05, C15 = 1.12282e-05, O1 = 1.05191e-05, O2 = 2.37222e-06
  IKs = gKs * OKs * (Vm - EKs)
  gKs = 0.0826 * (1 + 0.6 / (1 + (3.8e-05 / Ca_i)^1.4))
  OKs = O1 + O2
  d(C1)/dtime = (-4) * alpha * C1 + beta * C2
  d(C2)/dtime = (-(3 * alpha + beta + gamma)) * C2 + 4 * alpha * C1 + 2 * beta * C3 + delta * C6
  d(C3)/dtime = (-(2 * alpha + 2 * beta + 2 * gamma)) * C3 + 3 * alpha * C2 + 3 * beta * C4 + delta * C7
  d(C4)/dtime = (-(alpha + 3 * beta + 3 * gamma)) * C4 + 2 * alpha * C3 + 4 * beta * C5 + delta * C8
  d(C5)/dtime = (-(4 * beta + 4 * gamma)) * C5 + alpha * C4 + delta * C9
  d(C6)/dtime = (-(3 * alpha + delta)) * C6 + beta * C7 + gamma * C2
  d(C7)/dtime = (-(2 * alpha + beta + gamma + delta)) * C7 + 3 * alpha * C6 + 2 * beta * C8 + 2 * gamma * C3 + 2 * delta * C10
  d(C8)/dtime = (-(alpha + 2 * beta + 2 * gamma + delta)) * C8 + 2 * alpha * C7 + 3 * beta * C9 + 3 * gamma * C4 + 2 * delta * C11
  d(C9)/dtime = (-(3 * beta + 3 * gamma + delta)) * C9 + alpha * C8 + 4 * gamma * C5 + 2 * delta * C12
  d(C10)/dtime = (-(2 * alpha + 2 * delta)) * C10 + beta * C11 + gamma * C7
  d(C11)/dtime = (-(alpha + beta + gamma + 2 * delta)) * C11 + 2 * alpha * C10 + 2 * beta * C12 + 2 * gamma * C8 + 3 * delta * C13
  d(C12)/dtime = (-(2 * beta + 2 * gamma + 2 * delta)) * C12 + alpha * C11 + 3 * gamma * C9 + 3 * delta * C14
  d(C13)/dtime = (-(alpha + 3 * delta)) * C13 + beta * C14 + gamma * C11
  d(C14)/dtime = (-(beta + gamma + 3 * delta)) * C14 + alpha * C13 + 2 * gamma * C12 + 4 * delta * C15
  d(C15)/dtime = (-(4 * delta + theta)) * C15 + gamma * C14 + eta * O1
  d(O1)/dtime = (-(eta + psi)) * O1 + omega * O2 + theta * C15
  d(O2)/dtime = (-omega) * O2 + psi * O1
  alpha = 0.014864 * exp(0.029877 * Vm * F / (R * T))
  beta = 0.083986 * exp((-0.055461) * Vm * F / (R * T))
  gamma = 0.014601 * exp(0.24465 * Vm * F / (R * T))
  delta = 0.0031173 * exp((-0.42625) * Vm * F / (R * T))
  eta = 0.07732 * exp((-0.064726) * Vm * F / (R * T))
  theta = 0.089538
  omega = 0.79405 * exp((-0.080174) * Vm * F / (R * T))
  psi = 0.58638 * exp(0.28206 * Vm * F / (R * T))
Component ICaL
  values: PCa = 0.00015552 L per F ms, C = 0.999961, O = 2.27419e-05, C_star = 5.93648e-11, O_star = 1.35012e-15, CI = 1.58794e-05, OI = 3.61142e-10, CI_star = 0, OI_star = 0, theta = 1 per ms, theta_I = 1e-06 per ms, gamma_Cai = 1, gamma_Cao = 0.341
  ICaL = ICaL_max * (O + O_star)
  ICaL_max = PCa * 4 * Vm * F^2 / (R * T) * (gamma_Cai * Ca_ss_CaL * exp(2 * Vm * F / (R * T)) - gamma_Cao * Ca_o) / (exp(2 * Vm * F / (R * T)) - 1)
  d(C)/dtime = (-(alpha + delta + y)) * C + beta * O + theta * C_star + x * CI
  d(O)/dtime = (-(beta + delta + y)) * O + alpha * C + theta * O_star + x * OI
  d(C_star)/dtime = (-(alpha + theta + y_star)) * C_star + delta * C + beta * O_star + x_star * CI_star
  d(O_star)/dtime = (-(beta + theta + y_star)) * O_star + delta * O + alpha * C_star + x_star * OI_star
  d(CI)/dtime = (-(alpha + delta_I + x)) * CI + y * C + theta_I * CI_star + beta * OI
  d(OI)/dtime = (-(beta + delta_I + x)) * OI + y * O + theta_I * OI_star + alpha * CI
  d(CI_star)/dtime = (-(alpha + theta_I + x_star)) * CI_star + delta_I * CI + y_star * C_star + beta * OI_star
  d(OI_star)/dtime = (-(beta + theta_I + x_star)) * OI_star + delta_I * OI + y_star * O_star + alpha * CI_star
  ACT_tau = 0.59 + 0.8 * exp(0.052 * (Vm + 13)) / (1 + exp(0.132 * (Vm + 13)))
  ACT_infinity = 1 / (1 + exp((-(Vm - 13.56)) / 9.45))
  alpha = ACT_infinity / ACT_tau
  beta = (1 - ACT_infinity) / ACT_tau
  IV_infinity = (1 / (1 + exp((Vm + 17.5) / 3)) + 0.25) / 1.25
  IV_tau = 1 / (1 / (24.828 * (1 + exp((Vm + 49.1) / 10.349))) + 1 / (30.553 * (1 + exp((-(Vm + 0.213)) / 10.807))))
  x = IV_infinity / IV_tau
  y = (1 - IV_infinity) / IV_tau
  IV_infinity_star = (1 / (1 + exp((Vm + 17.5) / 3)) + 0.0001) / 1.0001
  IV_tau_star = 1 / (1 / (24.828 * (1 + exp((Vm + 49.1) / 10.349))) + IV_beta_star)
  IV_beta_star = 1 / (IV_beta_infinity_star * (1 + exp((-(Vm + 0.213)) / 10.807)))
  IV_beta_infinity_star = 25 - 17.5 / (1 + (0.003 / Ca_ss_CaL)^4)
  x_star = IV_infinity_star / IV_tau_star
  y_star = (1 - IV_infinity_star) / IV_tau_star
  delta = 3 / (1 + (0.003 / Ca_ss_CaL)^4)
  delta_I = theta_I * x * y_star * delta / (y * x_star * theta)
Component INa
  values: g_Na = 9.075 mS per uF
  INa = g_Na * m^3 * h * j * (Vm - ENa)
Component INa_m_gate
  values: m = 0.00102225
  am = 0.32 * (Vm + 47.13) / (1 - exp((-0.1) * (Vm + 47.13)))
  bm = 0.08 * exp((-Vm) / 11)
  d(m)/dtime = am * (1 - m) - bm * m
Component INa_h_gate
  values: h = 0.991311
  ah = {0 if Vm >= -40; otherwise 0.135 * exp((80 + Vm) / (-6.8))}
  bh = {1 / (0.13 * (1 + exp((Vm + 10.66) / (-11.1)))) if Vm >= -40; otherwise 3.56 * exp(0.079 * Vm) + 310000 * exp(0.35 * Vm)}
  d(h)/dtime = ah * (1 - h) - bh * h
Component INa_j_gate
  values: j = 0.997077
  aj = {0 if Vm >= -40; otherwise ((-127140) * exp(0.2444 * Vm) - 6.948e-05 * exp((-0.04391) * Vm)) * (Vm + 37.78) / (1 + exp(0.311 * (Vm + 79.23)))}
  bj = {0.3 * exp((-2.535e-07) * Vm) / (1 + exp((-0.1) * (Vm + 32))) if Vm >= -40; otherwise 0.1212 * exp((-0.01052) * Vm) / (1 + exp((-0.1378) * (Vm + 40.14)))}
  d(j)/dtime = aj * (1 - j) - bj * j
Component INaK
  values: kmnai = 2.6 mM, kmko = 1.5 mM, ibarnak = 1.4 uA per uF, sigma = 1, V_half = -92 mV
  INaK = ibarnak * fv * PK * PNa
  phi = sigma * (Vm - V_half) * F / (R * T)
  fv = 1 / (1 + exp(-phi))
  PK = K_o / (K_o + kmko)
  PNa = (Na_i / (Na_i + kmnai))^3
Component INaCa
  values: KmCa_act = 0.000125 mM, Vmax = 4.5 uA per uF, ksat = 0.32, eta = 0.27, KmNai = 12.3 mM, KmNao = 87.5 mM, KmCai = 0.0036 mM, KmCao = 1.3 mM
  num = 0.8 * Vmax * (Na_i^3 * Ca_o * exp(eta * Vm * F / (R * T)) - Na_o^3 * Ca_i * exp((eta - 1) * Vm * F / (R * T)))
  denom_1 = 1 + (KmCa_act / Ca_i)^2
  denom_2 = 1 + ksat * exp((eta - 1) * Vm * F / (R * T))
  denom_3 = KmCao * Na_i^3 + KmNao^3 * Ca_i + KmNai^3 * Ca_o * (1 + Ca_i / KmCai)
  denom_4 = KmCai * Na_o^3 * (1 + (Na_i / KmNai)^3) + Na_i^3 * Ca_o + Na_o^3 * Ca_i
  num_ss = 0.2 * Vmax * (Na_ss_sr^3 * Ca_o * exp(eta * Vm * F / (R * T)) - Na_o^3 * Ca_ss_sr * exp((eta - 1) * Vm * F / (R * T)))
  denom_ss_1 = 1 + (KmCa_act / Ca_ss_sr)^2
  denom_ss_2 = 1 + ksat * exp((eta - 1) * Vm * F / (R * T))
  denom_ss_3 = KmCao * Na_ss_sr^3 + KmNao^3 * Ca_ss_sr + KmNai^3 * Ca_o * (1 + Ca_ss_sr / KmCai)
  denom_ss_4 = KmCai * Na_o^3 * (1 + (Na_ss_sr / KmNai)^3) + Na_ss_sr^3 * Ca_o + Na_o^3 * Ca_ss_sr
  INaCa = num / (denom_1 * denom_2 * (denom_3 + denom_4))
  INaCa_ss_sr = num_ss / (denom_ss_1 * denom_ss_2 * (denom_ss_3 + denom_ss_4))
Component IKp
  values: gKp = 0.00276 mS per uF
  IKp = gKp * Kp * (Vm - EK)
  Kp = 1 / (1 + exp((7.488 - Vm) / 5.98))
Component IpCa
  values: gpCa = 0.0575 uA per uF, KmpCa = 0.0005 mM
  IpCa = gpCa * Ca_i / (KmpCa + Ca_i)
Component ICab
  values: PCab = 1.99508e-07 L per F ms, gamma_Ca_i = 1, gamma_Ca_o = 0.341
  ICab = PCab * 4 * Vm * F^2 / (R * T) * (gamma_Ca_i * Ca_i * exp(2 * Vm * F / (R * T)) - gamma_Ca_o * Ca_o) / (exp(2 * Vm * F / (R * T)) - 1)
Component INab
  values: PNab = 3.2e-09 L per F ms
  phi = F * Vm / (R * T)
  INab = F * PNab * phi * (Na_i * exp(phi) - Na_o) / (exp(phi) - 1)
Component IClb
  values: gClb = 0.000225 mS per uF
  IClb = gClb * (Vm - ECl)
Component INaL
  values: gNaL = 0.0065 mS per uF
  INaL = gNaL * mL^3 * hL * (Vm - ENa)
Component INaL_mL_gate
  values: mL = 0.00102225
  amL = 0.32 * (Vm + 47.13) / (1 - exp((-0.1) * (Vm + 47.13)))
  bmL = 0.08 * exp((-Vm) / 11)
  d(mL)/dtime = amL * (1 - mL) - bmL * mL
Component INaL_hL_gate
  values: hL = 0.359326, tau_hL = 600 ms
  hL_infinity = 1 / (1 + exp((Vm + 91) / 6.1))
  d(hL)/dtime = (hL_infinity - hL) / tau_hL
Component reversal_potentials
  values: prnak = 0.01833
  ENa = R * T / F * ln(Na_o / Na_i)
  EK = R * T / F * ln(K_o / K_i)
  EKs = R * T / F * ln((K_o + prnak * Na_o) / (K_i + prnak * Na_i))
  ECl = (-R) * T / F * ln(Cl_o / Cl_i)
Component IK1
  values: g_K1_max = 0.5 mS per uF
  IK1 = gK1 * K1 * (Vm - EK)
  gK1 = g_K1_max * sqrt(K_o / 5.4)
Component IK1_K1_gate
  alpha_k1 = 1.02 / (1 + exp(0.2385 * (Vm - EK - 59.215)))
  beta_k1 = (0.49124 * exp(0.08032 * (Vm - EK + 5.476)) + exp(0.06175 * (Vm - EK - 594.31))) / (1 + exp((-0.5143) * (Vm - EK + 4.753)))
  K1 = alpha_k1 / (alpha_k1 + beta_k1)
Component CT_Na_Cl
  values: CT_Na_Cl_max = 2.46108e-05 mM per ms
  CT_Na_Cl = CT_Na_Cl_max * (ENa - ECl)^4 / ((ENa - ECl)^4 + 87.8251^4)
Component CT_K_Cl
  values: CT_K_Cl_max = 1.77e-05 mM per ms
  CT_K_Cl = CT_K_Cl_max * (EK - ECl) / (EK + 87.8251 - ECl)
Component IKr
  values: gKr_max = 0.0138542 mS per uF
  gKr = gKr_max * sqrt(K_o / 5.4)
  IKr = gKr * xr * r * (Vm - EK)
Component IKr_xr_gate
  values: xr = 1.236e-08
  xr_infinity = 1 / (1 + exp((-(Vm + 10.085)) / 4.25))
  tau_xr = 1 / (0.0006 * (Vm - 1.7384) / (1 - exp((-0.136) * (Vm - 1.7384))) + 0.0003 * (Vm + 38.3608) / (exp(0.1522 * (Vm + 38.3608)) - 1))
  d(xr)/dtime = (xr_infinity - xr) / tau_xr
Component IKr_r_gate
  r = 1 / (1 + exp((Vm + 10) / 15.4))
Component Ito1
  values: gto1 = 0.4975 mS per uF
  Ito1 = gto1 * a^3 * i1f * i1s * rto1 * (Vm - EK)
  rto1 = exp(Vm / 550)
Component Ito1_a_gate
  values: a = 1.77332e-05
  alpha_a = 1 / (1.2089 * (1 + exp((Vm - 18.4099) / (-29.3814))))
  beta_a = 3.5 / (1 + exp((Vm + 100) / 29.3814))
  tau_a = 1 / (alpha_a + beta_a)
  a_infinity = 1 / (1 + exp((Vm + 9.437) / (-7.133)))
  d(a)/dtime = (a_infinity - a) / tau_a
Component Ito1_i1f_gate
  values: i1f = 0.997972
  beta_i1f = 1 / (9.7953 * (1 + exp((Vm + 19) / (-9))))
  alpha_i1f = 0.025 / (1 + exp((Vm + 58) / 5))
  d(i1f)/dtime = alpha_i1f * (1 - i1f) - beta_i1f * i1f
Component Ito1_i1s_gate
  values: i1s = 0.987444
  beta_i1s = 1 / (9.7953 * (1 + exp((Vm + 19) / (-9))))
  alpha_i1s = 1 / (250 * (1 + exp((Vm + 60) / 5)))
  d(i1s)/dtime = alpha_i1s * (1 - i1s) - beta_i1s * i1s
Component Ito2
  values: PCl = 9e-07 L per F ms, zCl = -1, kCa_ito2 = 0.4 mM per ms
  Ito2 = Ito2_max * i2f * KCa_ito2
  Ito2_max = PCl * zCl^2 * Vm * F^2 / (R * T) * (Cl_i - Cl_o * exp(Vm * F / (R * T))) / (1 - exp(Vm * F / (R * T)))
  KCa_ito2 = 1 - 1 / (1 + (Irel / kCa_ito2)^2)
Component Ito2_i2f_gate
  values: i2f = 0.996035, tau_i2f = 8 ms
  d(i2f)/dtime = (i2f_infinity - i2f) / tau_i2f
  i2f_infinity = alpha_i2f / (alpha_i2f + beta_i2f)
  beta_i2f = 1 / (5 * (1 + exp((Vm + 19) / (-9))))
  alpha_i2f = 0.025 / (1 + exp((Vm + 58) / 5))
Component Irel
  values: Irel = 0.00107332 mM per ms, Krel_infinity = 1 mM, beta_0 = 4.75 ms, kappa = 0.1125 mM per uA per uF per ms per ms, h_rel = 8, h_beta = 10, delta_beta_0 = 1, K_beta = 0.28 mM, Krel_tau = 0.0123 mM
  alpha_rel = beta_tau * kappa
  beta_tau = beta_0 * (1 + delta_beta_CaMK)
  delta_beta_CaMK = delta_beta_0 / (1 + (K_beta / (1 * CaMK_active))^h_beta)
  tau_rel = beta_tau / (1 + Krel_tau / Ca_JSR)
  rel_infinity = ICaL * alpha_rel / (1 + (Krel_infinity / Ca_JSR)^h_rel)
  d(Irel)/dtime = (-(rel_infinity + Irel)) / tau_rel
Component Iup
  values: kmup = 0.00092 mM, delta_kmPLB_bar = 0.00017 mM, iupbar = 0.004375 mM per ms, delta_iupCaMK_bar = 0.75, kmCaMK = 0.15 mM
  Iup = (delta_iupCaMK + 1) * iupbar * Ca_i / (Ca_i + kmup - delta_kmPLB)
  delta_iupCaMK = delta_iupCaMK_bar * CaMK_active * 1 / (kmCaMK + CaMK_active * 1)
  delta_kmPLB = delta_kmPLB_bar * CaMK_active * 1 / (kmCaMK + CaMK_active * 1)
Component Ileak
  values: nsrbar = 15 mM
  Ileak = 0.004375 / nsrbar * Ca_NSR
Component Itr
  values: tautr = 25 ms
  Itr = (Ca_NSR - Ca_JSR) / tautr
Component Ca
  values: Ca_JSR = 0.917693 mM, Ca_NSR = 0.929835 mM, Ca_i = 7.09945e-05 mM, Ca_ss_sr = 9.04757e-05 mM, Ca_ss_CaL = 9.61545e-05 mM, tau_diff = 0.2 ms, tau_diff_ss = 2 ms, cmdn_bar = 0.05 mM, trpn_bar = 0.07 mM, km_cmdn = 0.00238 mM, km_trpn = 0.0005 mM, kmcsqn = 0.8 mM, csqnbar = 10 mM, BSRmax = 0.047 mM, KmBSR = 0.00087 mM, BSLmax = 1.124 mM, KmBSL = 0.0087 mM
  Idiff = (Ca_ss_sr - Ca_i) / tau_diff
  Idiff_ss = (Ca_ss_sr - Ca_ss_CaL) / tau_diff_ss
  d(Ca_i)/dtime = bmyo * ((-(ICab + IpCa - 2 * INaCa)) * AF / (Vmyo * 2) + (Ileak - Iup) * Vnsr / Vmyo + Idiff * Vss_CaL / Vmyo)
  bmyo = 1 / (1 + cmdn_bar * km_cmdn / (Ca_i + km_cmdn)^2 + km_trpn * trpn_bar / (Ca_i + km_trpn)^2)
  d(Ca_ss_sr)/dtime = bss_sr * (-(Idiff + Idiff_ss - (2 * INaCa_ss_sr * AF / (2 * Vss_sr) + Irel * Vjsr / Vss_sr)))
  bss_sr = 1 / (1 + BSRmax * KmBSR / (KmBSR + Ca_ss_sr)^2 + BSLmax * KmBSL / (KmBSL + Ca_ss_sr)^2)
  d(Ca_ss_CaL)/dtime = bss * (-(ICaL * AF / (2 * Vss_CaL) - Idiff_ss * Vss_sr / Vss_CaL))
  bss = 1 / (1 + BSRmax * KmBSR / (KmBSR + Ca_ss_CaL)^2 + BSLmax * KmBSL / (KmBSL + Ca_ss_CaL)^2)
  d(Ca_NSR)/dtime = Iup - (Ileak + Itr * Vjsr / Vnsr)
  d(Ca_JSR)/dtime = bcsqn * (Itr - Irel)
  bcsqn = 1 / (1 + kmcsqn * csqnbar / (Ca_JSR + kmcsqn)^2)
Component Na
  values: Na_i = 6.93558 mM, Na_ss_sr = 6.93561 mM
  Idiff_Na = (Na_ss_sr - Na_i) / tau_diff
  d(Na_i)/dtime = -((3 * INaCa + 3 * INaK + INa + INaL + INab) * AF / Vmyo - (CT_Na_Cl + Idiff_Na * Vss_sr / Vmyo))
  d(Na_ss_sr)/dtime = -(3 * INaCa_ss_sr * AF / Vss_sr + Idiff_Na)
Component Cl
  values: Cl_i = 20.2684 mM, Cl_ss = 20.2684 mM
  Idiff_Cl = (Cl_ss - Cl_i) / tau_diff
  d(Cl_i)/dtime = -(IClb * AF / ((-1) * Vmyo) - (CT_Na_Cl + CT_K_Cl + Idiff_Cl * Vss_sr / Vmyo))
  d(Cl_ss)/dtime = -(Ito2 * AF / ((-1) * Vss_sr) + Idiff_Cl)
Component K
  values: K_i = 145.569 mM
  d(K_i)/dtime = -((IKs + IKr + IK1 + Ito1 + IKp + I_stim - 2 * INaK) * AF / Vmyo - CT_K_Cl)
Component CaMK_active
  values: Km = 0.0015 mM, CaMK_trap = 0.00188613, alpha_CaMK = 0.05 per ms, beta_CaMK = 0.00068 per ms, CaMK_0 = 0.05
  d(CaMK_trap)/dtime = alpha_CaMK * CaMK_active * (CaMK_active - CaMK_trap) - beta_CaMK * CaMK_trap
  CaMK_active = CaMK_0 * (1 - CaMK_trap) / (1 + Km / Ca_ss_sr) + CaMK_trap

This is Model Status (CellML model, repository ModellingWebLab/weblab-fc).

Publication: PMID 19168720

This CellML model is a translation of the original MATLAB code of the original published model. The CellML model runs in both OpenCell and COR but does not yet recreate the published results - the action potential is close but the calcium dynamics still require some fixing. The units have been checked and they are consistent. We will continue to curate this model.
ABSTRACT: Computational models of cardiac myocytes are important tools for understanding ionic mechanisms of arrhythmia. This work presents a new model of the canine epicardial myocyte that reproduces a wide range of experimentally observed rate-dependent behaviors in cardiac cell and tissue, including action potential (AP) duration (APD) adaptation, restitution, and accommodation. Model behavior depends on updated formulations for the 4-aminopyridine-sensitive transient outward current (I(to1)), the slow component of the delayed rectifier K(+) current (I(Ks)), the L-type Ca(2+) channel current (I(Ca,L)), and the Na(+)-K(+) pump current (I(NaK)) fit to data from canine ventricular myocytes. We found that I(to1) plays a limited role in potentiating peak I(Ca,L) and sarcoplasmic reticulum Ca(2+) release for propagated APs but modulates the time course of APD restitution. I(Ks) plays an important role in APD shortening at short diastolic intervals, despite a limited role in AP repolarization at longer cycle lengths. In addition, we found that I(Ca,L) plays a critical role in APD accommodation and rate dependence of APD restitution. Ca(2+) entry via I(Ca,L) at fast rate drives increased Na(+)-Ca(2+) exchanger Ca(2+) extrusion and Na(+) entry, which in turn increases Na(+) extrusion via outward I(NaK). APD accommodation results from this increased outward I(NaK). Our simulation results provide valuable insight into the mechanistic basis of rate-dependent phenomena important for determining the heart's response to rapid and irregular pacing rates (e.g., arrhythmia). Accurate simulation of rate-dependent phenomena and increased understanding of their mechanistic basis will lead to more realistic multicellular simulations of arrhythmia and identification of molecular therapeutic targets.
The complete paper reference is cited below:
Properties and ionic mechanisms of action potential adaptation, restitution, and accommodation in canine epicardium, Keith F. Decker, Jordi Heijman, Jonathan R. Silva, Thomas J. Hund, and Yoram Rudy, 2009, American Journal of Physiology, 296, (4), H1017-H1026. PubMed ID: 19168720